SYT9: pathway-derived functional interactions
Reactome functional interaction network. Organism: Homo sapiens.

- SYT9 is functionally linked, without direction, to [same complex, shared input] AAK1, ACTR2, ACTR3, AMPH, AP2A1, AP2A2, AP2B1, AP2M1, AP2S1, ARPC1A, ARPC2, ARPC3, ARPC4, ARPC5, BIN1, CLTA, CLTB, CLTC, CLTCL1, CTTN, DNAJC6, DNM2, EPS15, FCHO1, FCHO2, FNBP1, FNBP1L, GAK, GAPVD1, HIP1, HIP1R, HSPA8, ITSN1, NECAP1, NRXN1, NRXN2, NRXN3, OCRL, PACSIN2, PIK3C2A, RAB5A, REPS1, SGIP1, SH3GL2, SNX9, STON2, SYNJ1, SYNJ2, TRIP10, WASL.